# apomorphine
Type: synthetic organic, approved drug

Targets:
1. 5-HT1A receptor [HTR1A] (agonist, partial agonist; pKi 6.9; human; PMID 12388666)
2. 5-HT2A receptor [HTR2A] (antagonist; pKi 6.9; human; PMID 12388666)
3. 5-HT2B receptor [HTR2B] (antagonist; pKi 6.9; human; PMID 12388666)
4. 5-HT2C receptor [HTR2C] (antagonist; pKi 7.0; human; PMID 12388666)
5. α2A-adrenoceptor [ADRA2A] (agonist, partial agonist; pKi 6.9; human; PMID 12388666)
6. α2B-adrenoceptor [ADRA2B] (antagonist; pKi 7.2; human; PMID 12388666)
7. α2C-adrenoceptor [ADRA2C] (antagonist; pKi 7.4; human; PMID 12388666)
8. D1 receptor [DRD1] (agonist, full agonist; pKi 5.3-6.2; human; PMID 1826762, 7525564)
9. D2 receptor [DRD2] (agonist, partial agonist; pKi 5.7-7.5; human; PMID 12388666, 8301582, 7756621, 7576010, 1354163)
10. D2 receptor [Drd2] (agonist, partial agonist; pKi 7.6; rat; PMID 1975644)
11. D3 receptor [DRD3] (agonist, partial agonist; pKi 6.1-7.6; human; PMID 12388666, 8301582, 7756621, 7576010, 1354163)
12. D3 receptor [Drd3] (agonist, partial agonist; pKi 7.7; rat; PMID 1975644)
13. D4 receptor [DRD4] (agonist, partial agonist; pKi 8.4; human; PMID 12388666)
14. D5 receptor [DRD5] (agonist, partial agonist; pKi 6.4-7.8; human; PMID 12388666, 1826762)
15. TRPA1 [TRPA1] (activator, activation; pEC50 5.1; human; Apomorphine blocks TRPA1 at 100µM; PMID 23220749)